Organism: Mus musculus
Source: miRTarBase
Content: experimentally tested microRNA to target interactions; genes are those of the organism named

Repressed targets with strong evidence (11):
- Il6 (interleukin 6): Flow, Immunohistochemistry, Luciferase reporter assay, qRT-PCR; PMID 27679493
- Il17rd (interleukin 17 receptor D): qRT-PCR, Western blot (site AGUGGGAUAAUGAGCACUGACAG, AGUGGGAUAAUGAGCAG); PMID 28056105
- Stat3 (signal transducer and activator of transcription 3): Luciferase reporter assay, qRT-PCR, Western blot (site uaaacgggaaaacacacugaca); PMID 22937006
- Gzmb (granzyme B): Luciferase reporter assay, Microarray, Northern blot, qRT-PCR; PMID 20935160
- Gria2 (glutamate receptor, ionotropic, AMPA2 (alpha 2)): Luciferase reporter assay, pSILAC, Western blot (site UUAGGUAUUUUCACAGACAAACUGGCU, UUAGGUAUUUUCACAGACTTTCACTGU); PMID 23112146
- Foxo3 (forkhead box O3): Luciferase reporter assay, Western blot (site CAAACUGAC); PMID 27226534
- Igf1r (insulin-like growth factor I receptor): Reporter assay;Western blot; Luciferase reporter assay, qRT-PCR, Western blot (site 5'ACCCCAUAAACUGUUUGACUGU3'); Sequencing, Reporter assay;Western blot, Luciferase reporter assay, qRT-PCR, Western blot; PMID 18278031, 26598234, 19536157
- Grin2b (glutamate receptor, ionotropic, NMDA2B (epsilon 2)): Luciferase reporter assay, pSILAC, Western blot (site UGGCUUAUAU-AUAAACUGAUG, UGGCUUAUAU-TGTTTGACTGG); PMID 23112146
- Lif (leukemia inhibitory factor): Immunohistochemistry, Luciferase reporter assay, qRT-PCR; PMID 27158401
- Fbxw7 (F-box and WD-40 domain protein 7): Luciferase reporter assay, qRT-PCR; PMID 20826802
- Mef2c (myocyte enhancer factor 2C): Luciferase reporter assay, Western blot, Reporter assay;Other, Reporter assay (site GCAAACUAUUGGGUCAACUGACA, CACCUUCAUAGAUUUUAACUGACC); Reporter assay;Western blot;qRT-PCR; PMID 18278031, 21213211

Tested and not found to be a functional target (1):
- KRT3: Luciferase reporter assay, qRT-PCR, Western blot; PMID 25944670

Weak evidence from HITS-CLIP, PMID 19536157 (1):
Fam78b

Weak evidence from HITS-CLIP, PMID 21258322 (4):
- Hlcs (holocarboxylase synthetase (biotin- [propriony-Coenzyme A-carboxylase (ATP-hydrolysing)] ligase))
- Ets1 (Ets proto-oncogene 1, transcription factor)
- Myo1c (myosin IC)
- Spata13 (spermatogenesis associated 13)

Weak evidence from HITS-CLIP, PMID 23142080 (4):
- Gnptg (N-acetylglucosamine-1-phosphotransferase, gamma subunit)
- Pgr (progesterone receptor)
- Rgs2 (regulator of G-protein signaling 2)
- Trim9 (tripartite motif-containing 9)

Weak evidence from HITS-CLIP, PMID 23597149 (2):
Podn, Syn3

microRNA: mmu-miR-223-3p
